MNXR195320: dihydroorotate dehydrogenase (quinone)

Reaction: Reduced DHOD-orotate complex = Oxidized DHOD + (S)-dihydroorotate
Not balanced or not checked.
Compounds:
- Reduced DHOD-orotate complex (MNXM1137608; sabiorkM:32534)
- Oxidized DHOD (MNXM1137609; sabiorkM:32535)
- (S)-dihydroorotate (MNXM252; chebi:30864), C5H5N2O4, charge -1, SMILES O=C1C[C@@H](C(=O)[O-])NC(=O)N1
EC numbers: 1.3.5.2 (dihydroorotate dehydrogenase (quinone))

The same reaction in each source database:
- SABIO-RK 15964: L-Dihydroorotate + Oxidized DHOD = Reduced DHOD-orotate complex
